RHEA:70383: 3-oxosphinganine + hexadecanoyl-CoA = N-hexadecanoyl-3-oxosphinganine + CoA + H(+)

Participants:
- 3-oxosphinganine [3-dehydrosphinganinium(1+)]: CHEBI:58299; formula C18H38NO2, charge 1; SMILES CCCCCCCCCCCCCCCC(=O)[C@@H]([NH3+])CO
- hexadecanoyl-CoA [palmitoyl-CoA(4−)]: CHEBI:57379; formula C37H62N7O17P3S, charge -4; SMILES CCCCCCCCCCCCCCCC(=O)SCCNC(=O)CCNC(=O)[C@H](O)C(C)(C)COP(=O)([O-])OP(=O)([O-])OC[C@H]1O[C@@H](n2cnc3c(N)ncnc32)[C@H](O)[C@@H]1OP(=O)([O-])[O-]
- N-hexadecanoyl-3-oxosphinganine [N-palmitoyl-3-ketodihydrosphingosine]: CHEBI:189534; formula C34H67NO3, charge 0; SMILES CCCCCCCCCCCCCCCC(=O)N[C@@H](CO)C(=O)CCCCCCCCCCCCCCC
- CoA [coenzyme A(4−)]: CHEBI:57287; formula C21H32N7O16P3S, charge -4; SMILES CC(C)(COP(=O)([O-])OP(=O)([O-])OC[C@H]1O[C@@H](n2cnc3c(N)ncnc32)[C@H](O)[C@@H]1OP(=O)([O-])[O-])[C@@H](O)C(=O)NCCC(=O)NCCS
- H(+) [hydron]: CHEBI:15378; formula H, charge 1; SMILES [H+]
Reaction SMILES (left to right): CCCCCCCCCCCCCCCC(=O)[C@@H]([NH3+])CO.CCCCCCCCCCCCCCCC(=O)SCCNC(=O)CCNC(=O)[C@H](O)C(C)(C)COP(=O)([O-])OP(=O)([O-])OC[C@H]1O[C@@H](N2C=NC3=C2N=CN=C3N)[C@H](O)[C@@H]1OP(=O)([O-])[O-]>>CCCCCCCCCCCCCCCC(=O)N[C@@H](CO)C(=O)CCCCCCCCCCCCCCC.CC(C)(COP(=O)([O-])OP(=O)([O-])OC[C@H]1O[C@@H](N2C=NC3=C2N=CN=C3N)[C@H](O)[C@@H]1OP(=O)([O-])[O-])[C@@H](O)C(=O)NCCC(=O)NCCS.[H+]
Status: approved, chemically balanced.
Specific form of: 3-oxosphinganine + a fatty acyl-CoA = N-acyl-3-oxosphinganine + CoA + H(+) (RHEA:70359)

Enzymes curated in Swiss-Prot (1 proteins, 1 organisms):
- Caulobacter vibrioides (strain NA1000 / CB15N) (Caulobacter crescentus): bcerS, Bacterial ceramide synthase (A0A0H3C8X0; physiological direction left-to-right; experimental; PMID:34969973)

Literature: PMID:34969973
